MNXR180577: JM_Cre_649

Reaction: ATP [side 1] + phenylalanine [side 1] = ADP [side 1] + phenylalanine [side 2]
Not balanced or not checked. Transport between compartments.

The same reaction in each source database:
- ModelSEED rxn34128 (JM_Cre_649): ATP [inside] + Phenylalanine [inside] = ADP [inside] + Phenylalanine [outside]
